Jerby2010_Liver_Metabolism (BioModels MODEL1009150002): Sphingolipid Metabolism
Organism: an unnamed organism
12 reactions and 18 genes.

reaction | equation | compartment | EC | gene rule | PMID
sphingomyelinase | H2O + sphingosylphosphorylcholine (homo sapiens) -> Choline phosphate + H+ + Sphingosine | cytoplasm | - | - | -
sphingosine kinase 2 | ATP + Sphingosine -> ADP + H+ + Sphingosine 1-phosphate | cytoplasm | 2.7.1.91 | 56848.1 | -
Ceramide glucosyltransferase | ceramide (homo sapiens) + UDPglucose -> glucocerebroside (homo sapiens) + H+ + UDP | endoplasmic_reticulum | - | 7357.1 | -
Glucosylceramidase | glucocerebroside (homo sapiens) + H2O -> ceramide (homo sapiens) + D-Glucose | cytoplasm | - | (2629.2) or (2629.3) or (2629.4) or (2629.5) or (2629.1) | -
Sphingomyelin synthase (homo sapiens) | ceramide (homo sapiens) + Phosphatidylcholine (homo sapiens) -> diacylglycerol (homo sapiens) + sphingomyelin (homo sapiens) | cytoplasm | - | 259230.1 | -
sphingomyelin phosphodiesterase 3, neutral membrane (neutral sphingomyelinase II) | H2O + sphingomyelin (homo sapiens) -> Choline phosphate + ceramide (homo sapiens) + H+ | lysosome | - | (55512.1) or (55512.2) | -
N-acylsphingosine amidohydrolase | ceramide (homo sapiens) + H2O -> R total + Sphingosine | lysosome | - | (427.1) or (427.2) | -
sphingoid base-phosphate phosphatase (sphinganine 1-phosphatase), endoplasmic reticulum | H2O + Sphingosine 1-phosphate -> Phosphate + Sphingosine | endoplasmic_reticulum | 3.1.3.4 | 81537.1 | -
serine C-palmitoyltransferase | H+ + Palmitoyl-CoA (n-C16:0CoA) + L-Serine -> 3-Dehydrosphinganine + CO2 + CoA | cytoplasm | 2.3.1.50 | 10558.1 and 9517.1 | -
3-Dehydrosphinganine reductase | 3-Dehydrosphinganine + H+ + NADPH -> NADP+ + Sphinganine | cytoplasm | 1.1.1.102 | 2531.1 | -
dihydrosphingosine N-acyltransferase | R total Coenzyme A + Sphinganine -> CoA + dihydroceramide (homo sapiens) + H+ | cytoplasm | - | - | -
dihydroceramide desaturase | dihydroceramide (homo sapiens) + NADP+ -> ceramide (homo sapiens) + H+ + NADPH | cytoplasm | - | (8560.1) or (8560.2) | -

Genes: 7357.1, 2629.2, 2629.3, 2629.4, 2629.5, 2629.1, 55512.1, 55512.2, 56848.1, 81537.1, 10558.1, 9517.1, 8560.1, 8560.2, 2531.1, 259230.1, 427.1, 427.2